Rhbdd2 (MGI:MGI:1915612)
GO-CAM causal activity model. Organism: Mus musculus.

Other statements:
- Rhbdd2 (located in Golgi apparatus) [direct assay: PMID 23386608]
- Rhbdd2 (located in Golgi membrane) [direct assay: PMID 23386608]
- Rhbdd2 (located in perinuclear region of cytoplasm) [direct assay: PMID 23386608]